30S ribosomal protein S2 (rpsB, b0169, UniProt P0A7V0)

Organism: Escherichia coli K-12 MG1655
General function: translation

Gene Ontology
Function: cytosolic small ribosomal subunit; structural constituent of ribosome; translation; zinc ion binding